Organism: Francisella tularensis subsp. novicida (strain ATCC 15482 / CCUG 33449 / U112)

Member: tRNA-cytidine(32) 2-sulfurtransferase 1, gene ttcA1 (FTN_0920), UniProt A0Q6E3, EC 2.8.1.-
  cytidine(32) in tRNA + S-sulfanyl-L-cysteinyl-[cysteine desulfurase] + AH2 + ATP => 2-thiocytidine(32) in tRNA + L-cysteinyl-[cysteine desulfurase] + A + AMP + diphosphate + H(+) [RHEA:57048]
  Cofactors: Mg(2+), [4Fe-4S] cluster
  Location: Cytoplasm
  Function: Catalyzes the ATP-dependent 2-thiolation of cytidine in position 32 of tRNA, to form 2-thiocytidine (s(2)C32). The sulfur atoms are provided by the cysteine/cysteine desulfurase (IscS) system.
  Evidence for the pathway: by sequence model
Member: tRNA-cytidine(32) 2-sulfurtransferase 2, gene ttcA2 (FTN_1165), UniProt A0Q736, EC 2.8.1.-
  cytidine(32) in tRNA + S-sulfanyl-L-cysteinyl-[cysteine desulfurase] + AH2 + ATP => 2-thiocytidine(32) in tRNA + L-cysteinyl-[cysteine desulfurase] + A + AMP + diphosphate + H(+) [RHEA:57048]
  Cofactors: Mg(2+), [4Fe-4S] cluster
  Location: Cytoplasm
  Evidence for the pathway: by sequence model

Pathway: tRNA modification in Francisella tularensis subsp. novicida (strain ATCC 15482 / CCUG 33449 / U112).
